A KEGG ortholog group

Reactions catalysed
  ATP + D-myo-Inositol 1,4,5-trisphosphate <=> ADP + 1D-myo-Inositol 1,3,4,5-tetrakisphosphate (R03433)

Pathways
  Inositol phosphate metabolism (map00562)
  Metabolic pathways (map01100)
  Calcium signaling pathway (map04020)
  Phosphatidylinositol signaling system (map04070)

Modules
  Inositol phosphate metabolism, PI=> PIP2 => Ins(1,4,5)P3 => Ins(1,3,4,5)P4 (M00130)

Functional classification
  Enzymes > 2. Transferases > 2.7  Transferring phosphorus-containing groups > 2.7.1  Phosphotransferases with an alcohol group as acceptor > 2.7.1.127  inositol-trisphosphate 3-kinase

This ortholog is 1D-myo-inositol-triphosphate 3-kinase.
KEGG ortholog K00911
Symbol: ITPK
EC: 2.7.1.127

Genes in model organisms
  Homo sapiens (human): ITPKA, ITPKB, ITPKC
  Mus musculus (house mouse): Itpka, Itpkc, Itpkb
  Drosophila melanogaster (fruit fly): IP3K1, IP3K2
  Caenorhabditis elegans (nematode): lfe-2
  Rattus norvegicus (rat): Itpkc, Itpkb, Itpka
  Danio rerio (zebrafish): itpkcb, itpka, itpkca, itpkb

Cross-references
  GO: 0008440

References
  Nalaskowski MM et al. Rat inositol 1,4,5-trisphosphate 3-kinase C is enzymatically specialized for basal cellular inositol trisphosphate phosphorylation and shuttles actively between nucleus and cytoplasm. J Biol Chem 278:19765-76 (2003) doi:10.1074/jbc.M211059200
